BLNK mutation
KEGG variant 29760v1, Homo sapiens
Type: Loss of function
Gene: BLNK  B cell linker

Variations
  mutations; OmimVar: 604515

Networks
  TCR/BCR signaling (nt06537)

Diseases
  Agammaglobulinemias (H00085)

References
  Cardenas-Morales M and Hernandez-Trujillo VP. Agammaglobulinemia: from X-linked to Autosomal Forms of Disease. Clin Rev Allergy Immunol 63:22-35 (2022) doi:10.1007/s12016-021-08870-5
